MNXR116283: O-phosphoseryl-tRNA(Sec) kinase

Reaction: an L-seryl-[tRNAsec] (MNXM163837) + ATP (MNXM3) = ADP (MNXM40333) + an O-phospho-L-seryl-[tRNACys] (MNXM727312)
Not balanced or not checked.
Compounds:
- an L-seryl-[tRNAsec] (MNXM163837; metacycM:L-seryl-SEC-tRNAs), C31H40N12O23P3*, charge -2, SMILES [*]OP(=O)([O-])OC[C@H]1O[C@@H](N2C=CC(N)=NC2=O)[C@H](O)[C@@H]1OP(=O)([O-])OC[C@H]1O[C@@H](N2C=CC(N)=NC2=O)[C@H](O)[C@@H]1OP(=O)([O-])OC[C@H]1O[C@@H](N2C=NC3=C(N)N=CN=C32)[C@H](OC(=O)[C@@H]([NH3+])CO)[C@@H]1O
- ATP (MNXM3; chebi:30616), C10H12N5O13P3, charge -4, SMILES NC1=NC=NC2=C1N=CN2[C@@H]1O[C@H](COP(=O)([O-])OP(=O)([O-])OP(=O)([O-])[O-])[C@@H](O)[C@H]1O
- ADP (MNXM40333; chebi:456216), C10H12N5O10P2, charge -3, SMILES NC1=NC=NC2=C1N=CN2[C@@H]1O[C@H](COP(=O)([O-])OP(=O)([O-])[O-])[C@@H](O)[C@H]1O
- an O-phospho-L-seryl-[tRNACys] (MNXM727312; metacycM:L-SEP-tRNACys), C31H39N12O26P4*, charge -4, SMILES [*]OP(=O)([O-])OC[C@H]1O[C@@H](N2C=CC(N)=NC2=O)[C@H](O)[C@@H]1OP(=O)([O-])OC[C@H]1O[C@@H](N2C=CC(N)=NC2=O)[C@H](O)[C@@H]1OP(=O)([O-])OC[C@H]1O[C@@H](N2C=NC3=C(N)N=CN=C32)[C@H](OC(=O)[C@@H]([NH3+])COP(=O)([O-])[O-])[C@@H]1O
EC numbers: 2.7.1.164 (O-phosphoseryl-tRNA(Sec) kinase)

The same reaction in each source database:
- MetaCyc RXN-10038: an L-seryl-[tRNAsec] + ATP <=> an O-phospho-L-seryl-[tRNASec] + ADP + H+
